# Hydrocodone bitartrate and acetaminophen
KEGG drug D00846
Also called: Hydrocodone bitartrate and paracetamol; Vicodin (TN)

Properties:
Formula: C18H21NO3. C8H9NO2. C4H6O6
Exact mass: 600.2319
Mol weight: 600.61
Component: Hydrocodone bitartrate, Acetaminophen

Efficacy:
Analgesic

Products:
HYDROCODONE APAP (Direct_Rx), HYDROCODONE BITARTRATE AND ACETAMINOPHEN (A-S Medication Solutions), HYDROCODONE BITARTRATE AND ACETAMINOPHEN (American Health Packaging), HYDROCODONE BITARTRATE AND ACETAMINOPHEN (American Health Packaging), HYDROCODONE BITARTRATE AND ACETAMINOPHEN (Amneal Pharmaceuticals LLC), HYDROCODONE BITARTRATE AND ACETAMINOPHEN (Amneal Pharmaceuticals of New York LLC), HYDROCODONE BITARTRATE AND ACETAMINOPHEN (Amneal Pharmaceuticals of New York LLC), HYDROCODONE BITARTRATE AND ACETAMINOPHEN (Asclemed USA), HYDROCODONE BITARTRATE AND ACETAMINOPHEN (Asclemed USA), HYDROCODONE BITARTRATE AND ACETAMINOPHEN (Asclemed USA), HYDROCODONE BITARTRATE AND ACETAMINOPHEN (Asclemed USA), HYDROCODONE BITARTRATE AND ACETAMINOPHEN (Asclemed USA), HYDROCODONE BITARTRATE AND ACETAMINOPHEN (Aurolife Pharma), HYDROCODONE BITARTRATE AND ACETAMINOPHEN (Aurolife Pharma), HYDROCODONE BITARTRATE AND ACETAMINOPHEN (AvPAK), HYDROCODONE BITARTRATE AND ACETAMINOPHEN (AvPAK), HYDROCODONE BITARTRATE AND ACETAMINOPHEN (Bryant Ranch Prepack), HYDROCODONE BITARTRATE AND ACETAMINOPHEN (Bryant Ranch Prepack), HYDROCODONE BITARTRATE AND ACETAMINOPHEN (Bryant Ranch Prepack), HYDROCODONE BITARTRATE AND ACETAMINOPHEN (Bryant Ranch Prepack), HYDROCODONE BITARTRATE AND ACETAMINOPHEN (Bryant Ranch Prepack), HYDROCODONE BITARTRATE AND ACETAMINOPHEN (Bryant Ranch Prepack), HYDROCODONE BITARTRATE AND ACETAMINOPHEN (Bryant Ranch Prepack), HYDROCODONE BITARTRATE AND ACETAMINOPHEN (Bryant Ranch Prepack), HYDROCODONE BITARTRATE AND ACETAMINOPHEN (Bryant Ranch Prepack), HYDROCODONE BITARTRATE AND ACETAMINOPHEN (Bryant Ranch Prepack), HYDROCODONE BITARTRATE AND ACETAMINOPHEN (Bryant Ranch Prepack), HYDROCODONE BITARTRATE AND ACETAMINOPHEN (Bryant Ranch Prepack), HYDROCODONE BITARTRATE AND ACETAMINOPHEN (Bryant Ranch Prepack), HYDROCODONE BITARTRATE AND ACETAMINOPHEN (Bryant Ranch Prepack), HYDROCODONE BITARTRATE AND ACETAMINOPHEN (Bryant Ranch Prepack), HYDROCODONE BITARTRATE AND ACETAMINOPHEN (Bryant Ranch Prepack), HYDROCODONE BITARTRATE AND ACETAMINOPHEN (Bryant Ranch Prepack), HYDROCODONE BITARTRATE AND ACETAMINOPHEN (Bryant Ranch Prepack), HYDROCODONE BITARTRATE AND ACETAMINOPHEN (Bryant Ranch Prepack), HYDROCODONE BITARTRATE AND ACETAMINOPHEN (Bryant Ranch Prepack), HYDROCODONE BITARTRATE AND ACETAMINOPHEN (Bryant Ranch Prepack), HYDROCODONE BITARTRATE AND ACETAMINOPHEN (Bryant Ranch Prepack), HYDROCODONE BITARTRATE AND ACETAMINOPHEN (Bryant Ranch Prepack), HYDROCODONE BITARTRATE AND ACETAMINOPHEN (Bryant Ranch Prepack), HYDROCODONE BITARTRATE AND ACETAMINOPHEN (Bryant Ranch Prepack), HYDROCODONE BITARTRATE AND ACETAMINOPHEN (Bryant Ranch Prepack), HYDROCODONE BITARTRATE AND ACETAMINOPHEN (Bryant Ranch Prepack), HYDROCODONE BITARTRATE AND ACETAMINOPHEN (Bryant Ranch Prepack), HYDROCODONE BITARTRATE AND ACETAMINOPHEN (Bryant Ranch Prepack), HYDROCODONE BITARTRATE AND ACETAMINOPHEN (Bryant Ranch Prepack), HYDROCODONE BITARTRATE AND ACETAMINOPHEN (Bryant Ranch Prepack), HYDROCODONE BITARTRATE AND ACETAMINOPHEN (Bryant Ranch Prepack), HYDROCODONE BITARTRATE AND ACETAMINOPHEN (Bryant Ranch Prepack), HYDROCODONE BITARTRATE AND ACETAMINOPHEN (Bryant Ranch Prepack), HYDROCODONE BITARTRATE AND ACETAMINOPHEN (Bryant Ranch Prepack), HYDROCODONE BITARTRATE AND ACETAMINOPHEN (Bryant Ranch Prepack), HYDROCODONE BITARTRATE AND ACETAMINOPHEN (Bryant Ranch Prepack), HYDROCODONE BITARTRATE AND ACETAMINOPHEN (Bryant Ranch Prepack), HYDROCODONE BITARTRATE AND ACETAMINOPHEN (Bryant Ranch Prepack), HYDROCODONE BITARTRATE AND ACETAMINOPHEN (Bryant Ranch Prepack), HYDROCODONE BITARTRATE AND ACETAMINOPHEN (Bryant Ranch Prepack), HYDROCODONE BITARTRATE AND ACETAMINOPHEN (Bryant Ranch Prepack), HYDROCODONE BITARTRATE AND ACETAMINOPHEN (Bryant Ranch Prepack), HYDROCODONE BITARTRATE AND ACETAMINOPHEN (Bryant Ranch Prepack), HYDROCODONE BITARTRATE AND ACETAMINOPHEN (Bryant Ranch Prepack), HYDROCODONE BITARTRATE AND ACETAMINOPHEN (Bryant Ranch Prepack), HYDROCODONE BITARTRATE AND ACETAMINOPHEN (Bryant Ranch Prepack), HYDROCODONE BITARTRATE AND ACETAMINOPHEN (Bryant Ranch Prepack), HYDROCODONE BITARTRATE AND ACETAMINOPHEN (Bryant Ranch Prepack), HYDROCODONE BITARTRATE AND ACETAMINOPHEN (Bryant Ranch Prepack), HYDROCODONE BITARTRATE AND ACETAMINOPHEN (Bryant Ranch Prepack), HYDROCODONE BITARTRATE AND ACETAMINOPHEN (Bryant Ranch Prepack), HYDROCODONE BITARTRATE AND ACETAMINOPHEN (Bryant Ranch Prepack), HYDROCODONE BITARTRATE AND ACETAMINOPHEN (Bryant Ranch Prepack), HYDROCODONE BITARTRATE AND ACETAMINOPHEN (Bryant Ranch Prepack), HYDROCODONE BITARTRATE AND ACETAMINOPHEN (Bryant Ranch Prepack), HYDROCODONE BITARTRATE AND ACETAMINOPHEN (Bryant Ranch Prepack), HYDROCODONE BITARTRATE AND ACETAMINOPHEN (Bryant Ranch Prepack), HYDROCODONE BITARTRATE AND ACETAMINOPHEN (Bryant Ranch Prepack), HYDROCODONE BITARTRATE AND ACETAMINOPHEN (Bryant Ranch Prepack), HYDROCODONE BITARTRATE AND ACETAMINOPHEN (Bryant Ranch Prepack), HYDROCODONE BITARTRATE AND ACETAMINOPHEN (Bryant Ranch Prepack), HYDROCODONE BITARTRATE AND ACETAMINOPHEN (Bryant Ranch Prepack), HYDROCODONE BITARTRATE AND ACETAMINOPHEN (Bryant Ranch Prepack), HYDROCODONE BITARTRATE AND ACETAMINOPHEN (Bryant Ranch Prepack), HYDROCODONE BITARTRATE AND ACETAMINOPHEN (Bryant Ranch Prepack), HYDROCODONE BITARTRATE AND ACETAMINOPHEN (Bryant Ranch Prepack), HYDROCODONE BITARTRATE AND ACETAMINOPHEN (Bryant Ranch Prepack), HYDROCODONE BITARTRATE AND ACETAMINOPHEN (Bryant Ranch Prepack), HYDROCODONE BITARTRATE AND ACETAMINOPHEN (Bryant Ranch Prepack), HYDROCODONE BITARTRATE AND ACETAMINOPHEN (Bryant Ranch Prepack), HYDROCODONE BITARTRATE AND ACETAMINOPHEN (Bryant Ranch Prepack), HYDROCODONE BITARTRATE AND ACETAMINOPHEN (Camber Pharmaceuticals), HYDROCODONE BITARTRATE AND ACETAMINOPHEN (Camber Pharmaceuticals), HYDROCODONE BITARTRATE AND ACETAMINOPHEN (Cranbury Pharmaceuticals), HYDROCODONE BITARTRATE AND ACETAMINOPHEN (Cranbury Pharmaceuticals), HYDROCODONE BITARTRATE AND ACETAMINOPHEN (Cranbury Pharmaceuticals), HYDROCODONE BITARTRATE AND ACETAMINOPHEN (Cranbury Pharmaceuticals), HYDROCODONE BITARTRATE AND ACETAMINOPHEN (Direct Rx), HYDROCODONE BITARTRATE AND ACETAMINOPHEN (DirectRx), HYDROCODONE BITARTRATE AND ACETAMINOPHEN (DirectRx), HYDROCODONE BITARTRATE AND ACETAMINOPHEN (Elite Laboratories), HYDROCODONE BITARTRATE AND ACETAMINOPHEN (Epic Pharma), HYDROCODONE BITARTRATE AND ACETAMINOPHEN (Eywa Pharma), HYDROCODONE BITARTRATE AND ACETAMINOPHEN (Eywa Pharma), HYDROCODONE BITARTRATE AND ACETAMINOPHEN (Eywa Pharma), HYDROCODONE BITARTRATE AND ACETAMINOPHEN (Genus Lifesciences), HYDROCODONE BITARTRATE AND ACETAMINOPHEN (Genus Lifesciences), HYDROCODONE BITARTRATE AND ACETAMINOPHEN (Golden State Medical Supply), HYDROCODONE BITARTRATE AND ACETAMINOPHEN (Granules Pharmaceuticals), HYDROCODONE BITARTRATE AND ACETAMINOPHEN (Hikma Pharmaceuticals USA), HYDROCODONE BITARTRATE AND ACETAMINOPHEN (KVK-Tech), HYDROCODONE BITARTRATE AND ACETAMINOPHEN (Lupin Pharmaceuticals), HYDROCODONE BITARTRATE AND ACETAMINOPHEN (Lupin Pharmaceuticals), HYDROCODONE BITARTRATE AND ACETAMINOPHEN (NuCare Pharmaceuticals), HYDROCODONE BITARTRATE AND ACETAMINOPHEN (NuCare Pharmaceuticals), HYDROCODONE BITARTRATE AND ACETAMINOPHEN (NuCare Pharmaceuticals), HYDROCODONE BITARTRATE AND ACETAMINOPHEN (NuCare Pharmaceuticals), HYDROCODONE BITARTRATE AND ACETAMINOPHEN (NuCare Pharmaceuticals), HYDROCODONE BITARTRATE AND ACETAMINOPHEN (NuCare Pharmaceuticals), HYDROCODONE BITARTRATE AND ACETAMINOPHEN (NuCare Pharmaceuticals), HYDROCODONE BITARTRATE AND ACETAMINOPHEN (NuCare Pharmaceuticals), HYDROCODONE BITARTRATE AND ACETAMINOPHEN (PAI Holdings), HYDROCODONE BITARTRATE AND ACETAMINOPHEN (Proficient Rx LP), HYDROCODONE BITARTRATE AND ACETAMINOPHEN (Proficient Rx LP), HYDROCODONE BITARTRATE AND ACETAMINOPHEN (Proficient Rx LP), HYDROCODONE BITARTRATE AND ACETAMINOPHEN (Proficient Rx LP), HYDROCODONE BITARTRATE AND ACETAMINOPHEN (Proficient Rx LP), HYDROCODONE BITARTRATE AND ACETAMINOPHEN (Proficient Rx LP), HYDROCODONE BITARTRATE AND ACETAMINOPHEN (Proficient Rx LP), HYDROCODONE BITARTRATE AND ACETAMINOPHEN (Proficient Rx LP), HYDROCODONE BITARTRATE AND ACETAMINOPHEN (Proficient Rx LP), HYDROCODONE BITARTRATE AND ACETAMINOPHEN (Quality Care Products), HYDROCODONE BITARTRATE AND ACETAMINOPHEN (Quality Care Products), HYDROCODONE BITARTRATE AND ACETAMINOPHEN (RedPharm Drug), HYDROCODONE BITARTRATE AND ACETAMINOPHEN (Redpharm Drug), HYDROCODONE BITARTRATE AND ACETAMINOPHEN (Redpharm Drug), HYDROCODONE BITARTRATE AND ACETAMINOPHEN (Redpharm drug), HYDROCODONE BITARTRATE AND ACETAMINOPHEN (Rhodes Pharmaceuticals LLC), HYDROCODONE BITARTRATE AND ACETAMINOPHEN (ST. MARY'S MEDICAL PARK PHARMACY), HYDROCODONE BITARTRATE AND ACETAMINOPHEN (ST. MARY'S MEDICAL PARK PHARMACY), HYDROCODONE BITARTRATE AND ACETAMINOPHEN (SpecGx LLC), HYDROCODONE BITARTRATE AND ACETAMINOPHEN (SpecGx LLC), HYDROCODONE BITARTRATE AND ACETAMINOPHEN (St. Mary's Medical Park Pharmacy), HYDROCODONE BITARTRATE AND ACETAMINOPHEN (St. Mary's Medical Park Pharmacy), HYDROCODONE BITARTRATE AND ACETAMINOPHEN (St. Mary's Medical Park Pharmacy), HYDROCODONE BITARTRATE AND ACETAMINOPHEN (Strides Pharma Science Limited), HYDROCODONE BITARTRATE AND ACETAMINOPHEN (Upsher-Smith Laboratories), HYDROCODONE BITARTRATE AND ACETAMINOPHEN (XLCare Pharmaceuticals), HYDROCODONE BITARTRATE AND ACETAMINOPHEN (XLCare Pharmaceuticals), HYDROCODONE/APAP (Direct_Rx), HYDROCODONE/APAP (Direct_Rx), HYDROCODONE/APAP (Direct_Rx), HYDROCODONE/APAP (Direct_Rx), NORCO (Direct_Rx)

Classification:
Anatomical Therapeutic Chemical (ATC) classification > N NERVOUS SYSTEM > N02 ANALGESICS > N02A OPIOIDS > N02AJ Opioids in combination with non-opioid analgesics > N02AJ22 Hydrocodone and paracetamol
USP drug classification > Analgesics > Analgesics Combinations/ Other > Acetaminophen/ Hydrocodone Bitartrate

Comment:
ATC code: N02AJ22
Product: D00846<US>

Cross-references:
CAS: 330988-71-1
PubChem: 7847911
ChEBI: 5780
LigandBox: D00846
